Pathway: 7,8-dihydroneopterin triphosphate biosynthesis
Organism: Tolumonas auensis (strain DSM 9187 / NBRC 110442 / TA 4)

Class: Cofactor biosynthesis

Sub-pathway: 7,8-dihydroneopterin triphosphate from GTP
Step 1 of 1: GTP cyclohydrolase 1, gene folE (Tola_1116), UniProt C4LDE6, EC 3.5.4.16
  GTP + H2O = 7,8-dihydroneopterin 3'-triphosphate + formate + H(+) [RHEA:17473]
  Evidence for the pathway: by sequence model
